serine-borate complex
organism not stated, Comparative Toxicogenomics Database, MeSH C040900

Effects on cell and tissue processes:
- serine-borate complex inhibits the reaction [Glutathione results in increased membrane lipid catabolic process] (PMID 8094645)
